Organism: Trichlorobacter lovleyi (strain ATCC BAA-1151 / DSM 17278 / SZ) (Geobacter lovleyi)

Sub-pathway: L-arginine from L-ornithine and carbamoyl phosphate
Step 3 of 3: Argininosuccinate lyase, gene argH (Glov_3145), UniProt B3E9X6, EC 4.3.2.1
  2-(N(omega)-L-arginino)succinate = fumarate + L-arginine [RHEA:24020]
  Location: Cytoplasm
  Evidence for the pathway: by sequence model

Sub-pathway: N(2)-acetyl-L-ornithine from L-glutamate
Step 2 of 4: Acetylglutamate kinase, gene argB (Glov_3152), UniProt B3E9Y3, EC 2.7.2.8
  N-acetyl-L-glutamate + ATP = N-acetyl-L-glutamyl 5-phosphate + ADP [RHEA:14629]
  Location: Cytoplasm
  Evidence for the pathway: by sequence model

Pathway: L-arginine biosynthesis (amino-acid biosynthesis) in Trichlorobacter lovleyi (strain ATCC BAA-1151 / DSM 17278 / SZ) (Geobacter lovleyi).
